manganese (III) meso-tetrakis(N-ethylpyridinium-2-yl)porphyrin
Homo sapiens, Comparative Toxicogenomics Database, MeSH C431023

Interactions in context:
- manganese (III) meso-tetrakis(N-ethylpyridinium-2-yl)porphyrin inhibits the reaction [[Silicon Dioxide co-treated with ferric chloride] results in increased expression of IL1B mRNA] (PMID 28512001)
- manganese (III) meso-tetrakis(N-ethylpyridinium-2-yl)porphyrin inhibits the reaction [[Silicon Dioxide co-treated with ferric chloride] results in increased expression of TNF mRNA] (PMID 28512001)

Effects on cell and tissue processes:
- manganese (III) meso-tetrakis(N-ethylpyridinium-2-yl)porphyrin inhibits the reaction [Particulate Matter results in increased cell population proliferation], in Pulmonary Alveoli, Epithelial Cells, Cell Line, Tumor (PMID 16455839)
- manganese (III) meso-tetrakis(N-ethylpyridinium-2-yl)porphyrin inhibits the reaction [Vehicle Emissions results in increased cell population proliferation], in Pulmonary Alveoli, Epithelial Cells, Cell Line, Tumor (PMID 16455839)
- manganese (III) meso-tetrakis(N-ethylpyridinium-2-yl)porphyrin inhibits the reaction [[Silicon Dioxide co-treated with ferric chloride] results in increased lipid catabolic process], in Monocytes, Cell Line, Tumor (PMID 28512001)
